A drug

Properties
  Formula: C11H8O8P2. 6H2O. 4Na
  Exact mass: 529.9919
  Mol weight: 530.17

Efficacy
  Antihypoprothrombinemia, Hemostatic, Supplement (vitamin K1)

Class
  Blood modifier agent
  DG02016  Hemostatics
  DG02014  Blood coagulation accelerant
  DG01603  Vitamin K

The drug described above: Menadiol sodium diphosphate (USP)
KEGG drug D04908
Also called: Menadiol sodium diphosphate hexahydrate; Kappadione (TN)

Classification
  Drug groups > Blood modifier agent > DG02016  Hemostatics > DG02014  Blood coagulation accelerant > DG01603  Vitamin K > DG01602  Menadiol

Comment
  Chemical structure group: DG01602

Cross-references
  CAS: 6700-42-1
  PubChem: 47206668
  LigandBox: D04908
  NIKKAJI: J244.881E
